sodium arsenite (part 44 of 66)
Homo sapiens, Comparative Toxicogenomics Database, MeSH C017947

- SB 203580 inhibits the reaction [sodium arsenite results in increased phosphorylation of SRF protein] (PMID 12660819)
- [sodium arsenite results in increased abundance of Arsenic] which results in increased expression of SRFBP1 mRNA (PMID 39836092)
- [[sodium arsenite results in increased abundance of Arsenic] co-treated with [manganese chloride results in increased abundance of Manganese]] results in decreased expression of SRGAP2C mRNA (PMID 39836092)
- [[sodium arsenite results in increased abundance of Arsenic] co-treated with [manganese chloride results in increased abundance of Manganese]] results in increased expression of SRGN mRNA (PMID 39836092)
- [sodium arsenite results in increased abundance of Arsenic] which results in increased expression of SRGN mRNA (PMID 39836092)
- [[sodium arsenite results in increased abundance of Arsenic] co-treated with [manganese chloride results in increased abundance of Manganese]] results in increased expression of SRI mRNA (PMID 39836092)
- [sodium arsenite results in increased abundance of Arsenic] which results in increased expression of SRI mRNA (PMID 39836092)
- [sodium arsenite co-treated with Tretinoin] results in decreased expression of SRM protein (PMID 39571964)
- [[sodium arsenite results in increased abundance of Arsenic] co-treated with [manganese chloride results in increased abundance of Manganese]] results in increased expression of SRM mRNA (PMID 39836092)
- [sodium arsenite results in increased abundance of Arsenic] which results in increased expression of SRM mRNA (PMID 39836092)
- sodium arsenite results in decreased expression of and results in increased activity of SRP54 protein (PMID 30528433)
- [[sodium arsenite results in increased abundance of Arsenic] co-treated with [manganese chloride results in increased abundance of Manganese]] results in increased expression of SRPK1 mRNA (PMID 39836092)
- [sodium arsenite results in increased abundance of Arsenic] which results in increased expression of SRPK1 mRNA (PMID 39836092)
- [sodium arsenite co-treated with Tretinoin] results in increased expression of SRPK2 protein (PMID 39571964)
- sodium arsenite inhibits the reaction [SRPK2 protein binds to Ribonucleotides] (PMID 30528433)
- [[sodium arsenite results in increased abundance of Arsenic] co-treated with [manganese chloride results in increased abundance of Manganese]] results in increased expression of SRPK2 mRNA (PMID 39836092)
- [sodium arsenite results in increased abundance of Arsenic] which results in increased expression of SRPK2 mRNA (PMID 39836092)
- [[sodium arsenite results in increased abundance of Arsenic] co-treated with [manganese chloride results in increased abundance of Manganese]] results in increased expression of SRPRB mRNA (PMID 39836092)
- [sodium arsenite results in increased abundance of Arsenic] which results in decreased expression of SRR mRNA (PMID 39836092)
- [sodium arsenite results in increased abundance of Arsenic] which results in increased expression of SRRM1 mRNA (PMID 39836092)
- [sodium arsenite results in increased abundance of Arsenic] which results in increased expression of SRRM2 protein (PMID 35072517)
- 3-(4-methylphenylsulfonyl)-2-propenenitrile inhibits the reaction [sodium arsenite results in increased expression of SRRT protein] (PMID 26404762)
- 4(2'-aminoethyl)amino-1,8-dimethylimidazo(1,2-a)quinoxaline inhibits the reaction [sodium arsenite results in increased expression of SRRT protein] (PMID 23219847)
- pyrazolanthrone inhibits the reaction [sodium arsenite results in increased expression of SRRT protein] (PMID 23219847)
- SB 203580 inhibits the reaction [sodium arsenite results in increased expression of SRRT protein] (PMID 26404762)
- [sodium arsenite results in increased abundance of Arsenic] which results in decreased expression of SRRT mRNA (PMID 39836092)
- tetramethylpyrazine inhibits the reaction [sodium arsenite results in increased expression of SRRT protein] (PMID 26404762)
- U 0126 inhibits the reaction [sodium arsenite results in increased expression of SRRT protein] (PMID 26404762)
- SRSF3 protein modified form affects the susceptibility to sodium arsenite (PMID 24284797)
- [sodium arsenite co-treated with Tretinoin] results in increased expression of SRSF5 protein (PMID 39571964)
- [[sodium arsenite results in increased abundance of Arsenic] co-treated with [manganese chloride results in increased abundance of Manganese]] results in decreased expression of SRSF5 mRNA (PMID 39836092)
- [sodium arsenite results in increased abundance of Arsenic] which results in decreased expression of SRSF5 mRNA (PMID 39836092)
- [[sodium arsenite results in increased abundance of Arsenic] co-treated with [manganese chloride results in increased abundance of Manganese]] results in increased expression of SRSF8 mRNA (PMID 39836092)
- [sodium arsenite results in increased abundance of Arsenic] which results in increased expression of SRSF8 mRNA (PMID 39836092)
- [[sodium arsenite results in increased abundance of Arsenic] co-treated with [manganese chloride results in increased abundance of Manganese]] results in increased expression of SRXN1 mRNA (PMID 39836092)
- [sodium arsenite results in increased abundance of Arsenic] which results in increased expression of SRXN1 mRNA (PMID 39836092)
- [sodium arsenite results in increased abundance of Arsenic] which results in increased expression of SS18L2 mRNA (PMID 39836092)
- [sodium arsenite results in increased abundance of Arsenic] which results in increased expression of SSB mRNA (PMID 39836092)
- [[sodium arsenite results in increased abundance of Arsenic] co-treated with [manganese chloride results in increased abundance of Manganese]] results in increased expression of SSBP1 mRNA (PMID 39836092)
- [sodium arsenite results in increased abundance of Arsenic] which results in increased expression of SSBP1 mRNA (PMID 39836092)
- [[sodium arsenite results in increased abundance of Arsenic] co-treated with [manganese chloride results in increased abundance of Manganese]] results in decreased expression of SSBP2 mRNA (PMID 39836092)
- [sodium arsenite results in increased abundance of Arsenic] which results in decreased expression of SSBP2 mRNA (PMID 39836092)
- [[sodium arsenite results in increased abundance of Arsenic] co-treated with [manganese chloride results in increased abundance of Manganese]] results in decreased expression of SSH3 mRNA (PMID 39836092)
- [sodium arsenite results in increased abundance of Arsenic] which results in decreased expression of SSH3 mRNA (PMID 39836092)
- [sodium arsenite co-treated with Cadmium Chloride co-treated with chromic oxide co-treated with chromous chloride co-treated with lead acetate] results in decreased expression of SSPN mRNA (PMID 12634122)
- [[sodium arsenite results in increased abundance of Arsenic] co-treated with [manganese chloride results in increased abundance of Manganese]] results in increased expression of SSR3 mRNA (PMID 39836092)
- [sodium arsenite results in increased abundance of Arsenic] which results in increased expression of SSR3 mRNA (PMID 39836092)
- [[sodium arsenite results in increased abundance of Arsenic] co-treated with [manganese chloride results in increased abundance of Manganese]] results in increased expression of SSR4 mRNA (PMID 39836092)
- [sodium arsenite results in increased abundance of Arsenic] which results in increased expression of SSR4 mRNA (PMID 39836092)
- [sodium arsenite results in increased abundance of Arsenic] which results in decreased expression of SSRP1 mRNA (PMID 39836092)
- [[sodium arsenite results in increased abundance of Arsenic] co-treated with [manganese chloride results in increased abundance of Manganese]] results in decreased expression of ST3GAL5 mRNA (PMID 39836092)
- [sodium arsenite results in increased abundance of Arsenic] which results in decreased expression of ST3GAL5 mRNA (PMID 39836092)
- [[sodium arsenite results in increased abundance of Arsenic] co-treated with [manganese chloride results in increased abundance of Manganese]] results in increased expression of ST6GAL1 mRNA (PMID 39836092)
- [sodium arsenite results in increased abundance of Arsenic] which results in increased expression of ST6GAL1 mRNA (PMID 39836092)
- [[sodium arsenite results in increased abundance of Arsenic] co-treated with [manganese chloride results in increased abundance of Manganese]] results in decreased expression of STAG1 mRNA (PMID 39836092)
- [sodium arsenite results in increased abundance of Arsenic] which results in decreased expression of STAG3L1 mRNA (PMID 39836092)
- [sodium arsenite results in increased abundance of Arsenic] which results in increased expression of STAM2 mRNA (PMID 39836092)
- [sodium arsenite results in increased abundance of Arsenic] which results in decreased expression of STARD3 mRNA (PMID 39836092)
- [[sodium arsenite results in increased abundance of Arsenic] co-treated with [manganese chloride results in increased abundance of Manganese]] results in decreased expression of STARD4 mRNA (PMID 39836092)
- [sodium arsenite results in increased abundance of Arsenic] which results in decreased expression of STARD4 mRNA (PMID 39836092)
- [sodium arsenite results in increased abundance of Arsenic] which results in decreased expression of STARD5 mRNA (PMID 39836092)
- [[sodium arsenite results in increased abundance of Arsenic] co-treated with [manganese chloride results in increased abundance of Manganese]] results in decreased expression of STARD9 mRNA (PMID 39836092)
- [sodium arsenite results in increased abundance of Arsenic] which results in decreased expression of STARD9 mRNA (PMID 39836092)
- [sodium arsenite results in increased abundance of Arsenic] which results in increased expression of STAT2 mRNA (PMID 39836092)
- Genistein inhibits the reaction [[sodium arsenite results in increased abundance of Arsenic] which results in increased phosphorylation of STAT3 protein] (PMID 33396024)
- Lapatinib inhibits the reaction [sodium arsenite results in increased phosphorylation of STAT3 protein] (PMID 32890875)
- reparixin inhibits the reaction [[sodium arsenite results in increased abundance of Arsenic] which results in increased phosphorylation of STAT3 protein] (PMID 33396024)
- [sodium arsenite co-treated with monomethylarsonic acid co-treated with Cacodylic Acid] affects the expression of STAT3 mRNA (PMID 23192986)
- sodium arsenite promotes the reaction [STAT3 protein binds to WFDC21P mRNA] (PMID 34953898)
- [[sodium arsenite results in increased abundance of Arsenic] co-treated with [manganese chloride results in increased abundance of Manganese]] results in decreased expression of STAT3 mRNA (PMID 39836092)
- [sodium arsenite results in increased abundance of Arsenic] which results in decreased expression of STAT3 mRNA (PMID 39836092)
- [sodium arsenite results in increased abundance of Arsenic] which results in increased phosphorylation of STAT3 protein (PMID 33396024)
- [sodium arsenite results in increased abundance of arsenite] which results in increased phosphorylation of STAT3 protein (PMID 24004609)
- sodium arsenite results in increased expression of and results in increased phosphorylation of STAT3 protein (PMID 28444938)
- sodium arsenite results in increased phosphorylation of and affects the localization of STAT3 protein (PMID 36368553)
- STAT3 protein promotes the reaction [sodium arsenite results in increased expression of VIM protein] (PMID 26101800)
- WFDC21P mRNA promotes the reaction [sodium arsenite results in increased phosphorylation of STAT3 protein] (PMID 34953898)
- sodium arsenite results in decreased expression of and affects the splicing of STAT5A mRNA (PMID 25879800)
- [sodium arsenite results in increased abundance of Arsenic] which results in increased expression of STAT5A mRNA (PMID 39836092)
- [sodium arsenite results in increased abundance of Arsenic] which results in decreased expression of STAT5B mRNA (PMID 39836092)
- [[sodium arsenite results in increased abundance of Arsenic] co-treated with [manganese chloride results in increased abundance of Manganese]] results in increased expression of STAT6 mRNA (PMID 39836092)
- [sodium arsenite results in increased abundance of Arsenic] which results in increased expression of STAT6 mRNA (PMID 39836092)
- [sodium arsenite results in increased abundance of Arsenic] which results in increased expression of STC2 mRNA (PMID 39836092)
- [sodium arsenite results in increased abundance of Arsenic] which results in increased expression of STEAP1 mRNA (PMID 39836092)
- [[sodium arsenite results in increased abundance of Arsenic] co-treated with [manganese chloride results in increased abundance of Manganese]] results in increased expression of STEAP1B mRNA (PMID 39836092)
- [sodium arsenite results in increased abundance of Arsenic] which results in increased expression of STEAP1B mRNA (PMID 39836092)
- sodium arsenite results in increased expression of and affects the splicing of STEAP2 mRNA (PMID 25879800)
- [[sodium arsenite results in increased abundance of Arsenic] co-treated with [manganese chloride results in increased abundance of Manganese]] results in increased expression of STEEP1 mRNA (PMID 39836092)
- [sodium arsenite results in increased abundance of Arsenic] which results in increased expression of STEEP1 mRNA (PMID 39836092)
- [[sodium arsenite results in increased abundance of Arsenic] co-treated with [manganese chloride results in increased abundance of Manganese]] results in increased expression of STIMATE mRNA (PMID 39836092)
- [[sodium arsenite results in increased abundance of Arsenic] co-treated with [manganese chloride results in increased abundance of Manganese]] results in decreased expression of STING1 mRNA (PMID 39836092)
- [sodium arsenite results in increased abundance of Arsenic] which results in decreased expression of STING1 mRNA (PMID 39836092)
- [[sodium arsenite results in increased abundance of Arsenic] co-treated with [manganese chloride results in increased abundance of Manganese]] results in increased expression of STIP1 mRNA (PMID 39836092)
- [sodium arsenite results in increased abundance of Arsenic] which results in increased expression of STK17A mRNA (PMID 39836092)
- [sodium arsenite results in increased abundance of Arsenic] which results in decreased expression of STK24 mRNA (PMID 39836092)
- [[sodium arsenite results in increased abundance of Arsenic] co-treated with [manganese chloride results in increased abundance of Manganese]] results in decreased expression of STK25 mRNA (PMID 39836092)
- [sodium arsenite results in increased abundance of Arsenic] which results in decreased expression of STK25 mRNA (PMID 39836092)
- [sodium arsenite results in increased abundance of Arsenic] which results in decreased expression of STK3 mRNA (PMID 39836092)
- [sodium arsenite results in increased abundance of Arsenic] which results in decreased expression of STK38 mRNA (PMID 39836092)
- [[sodium arsenite results in increased abundance of Arsenic] co-treated with [manganese chloride results in increased abundance of Manganese]] results in increased expression of STK38L mRNA (PMID 39836092)
- [sodium arsenite results in increased abundance of Arsenic] which results in increased expression of STK38L mRNA (PMID 39836092)
- [[sodium arsenite results in increased abundance of Arsenic] co-treated with [manganese chloride results in increased abundance of Manganese]] results in increased expression of STK4 mRNA (PMID 39836092)
- [[sodium arsenite results in increased abundance of Arsenic] co-treated with [manganese chloride results in increased abundance of Manganese]] results in increased expression of STK40 mRNA (PMID 39836092)
- [sodium arsenite results in increased abundance of Arsenic] which results in increased expression of STK40 mRNA (PMID 39836092)
- [sodium arsenite co-treated with Tretinoin] results in increased expression of STMN2 protein (PMID 39571964)
- [sodium arsenite co-treated with Cadmium Chloride co-treated with chromic oxide co-treated with chromous chloride co-treated with lead acetate] results in decreased expression of STOM mRNA (PMID 12634122)
- [[sodium arsenite results in increased abundance of Arsenic] co-treated with [manganese chloride results in increased abundance of Manganese]] results in decreased expression of STOX1 mRNA (PMID 39836092)
- [sodium arsenite results in increased abundance of Arsenic] which results in decreased expression of STOX1 mRNA (PMID 39836092)
- [sodium arsenite results in increased abundance of Arsenic] which results in decreased expression of STPG1 mRNA (PMID 39836092)
- [sodium arsenite results in increased abundance of Arsenic] which results in decreased expression of STX10 mRNA (PMID 39836092)
- [sodium arsenite results in increased abundance of Arsenic] which results in decreased expression of STX16 mRNA (PMID 39836092)
- [[sodium arsenite results in increased abundance of Arsenic] co-treated with [manganese chloride results in increased abundance of Manganese]] results in decreased expression of STX2 mRNA (PMID 39836092)
- [sodium arsenite results in increased abundance of Arsenic] which results in decreased expression of STX2 mRNA (PMID 39836092)
- [sodium arsenite co-treated with Tretinoin] results in increased expression of STX6 protein (PMID 39571964)
- [[sodium arsenite results in increased abundance of Arsenic] co-treated with [manganese chloride results in increased abundance of Manganese]] results in increased expression of STXBP6 mRNA (PMID 39836092)
- [sodium arsenite results in increased abundance of Arsenic] which results in increased expression of STXBP6 mRNA (PMID 39836092)
- [[sodium arsenite results in increased abundance of Arsenic] co-treated with [manganese chloride results in increased abundance of Manganese]] results in decreased expression of SUCLG2 mRNA (PMID 39836092)
- [sodium arsenite results in increased abundance of Arsenic] which results in decreased expression of SUCLG2 mRNA (PMID 39836092)
- [[sodium arsenite results in increased abundance of Arsenic] co-treated with [manganese chloride results in increased abundance of Manganese]] results in decreased expression of SULF1 mRNA (PMID 39836092)
- [sodium arsenite results in increased abundance of Arsenic] which results in decreased expression of SULF1 mRNA (PMID 39836092)
- [[sodium arsenite results in increased abundance of Arsenic] co-treated with [manganese chloride results in increased abundance of Manganese]] results in decreased expression of SULF2 mRNA (PMID 39836092)
- [sodium arsenite results in increased abundance of Arsenic] which results in decreased expression of SULF2 mRNA (PMID 39836092)
- [sodium arsenite results in increased abundance of arsenite] which results in decreased expression of SULT1C3 mRNA (PMID 32076005)
- [sodium arsenite results in increased abundance of arsenite] which results in decreased expression of SULT2B1 mRNA (PMID 32076005)
- [sodium arsenite results in increased abundance of Arsenic] which results in decreased expression of SUMF2 mRNA (PMID 39836092)
- [sodium arsenite co-treated with lead acetate] results in decreased expression of SUMO2 protein (PMID 38072110)
- [sodium arsenite co-treated with lead acetate] results in decreased expression of SUMO3 protein (PMID 38072110)
- [sodium arsenite co-treated with Tretinoin] results in increased expression of SUPT6H protein (PMID 39571964)
- [[sodium arsenite results in increased abundance of Arsenic] co-treated with [manganese chloride results in increased abundance of Manganese]] results in increased expression of SURF4 mRNA (PMID 39836092)
- sodium arsenite results in decreased expression of and affects the splicing of SUSD4 mRNA (PMID 25879800)
- Benzo(a)pyrene promotes the reaction [[sodium arsenite results in increased abundance of Arsenic] which results in increased expression of SUV39H1 mRNA] (PMID 32062438)
- [sodium arsenite results in increased abundance of Arsenic] promotes the reaction [Benzo(a)pyrene results in increased expression of SUV39H1 mRNA] (PMID 32062438)
- [[sodium arsenite results in increased abundance of Arsenic] which co-treated with Benzo(a)pyrene] results in increased expression of SUV39H1 protein (PMID 32062438)
- [sodium arsenite results in increased abundance of Arsenic] which results in increased expression of SUV39H1 mRNA (PMID 32062438)
- [[sodium arsenite results in increased abundance of Arsenic] co-treated with [manganese chloride results in increased abundance of Manganese]] results in decreased expression of SV2A mRNA (PMID 39836092)
- [[sodium arsenite results in increased abundance of Arsenic] co-treated with [manganese chloride results in increased abundance of Manganese]] results in decreased expression of SVEP1 mRNA (PMID 39836092)
- [sodium arsenite results in increased abundance of Arsenic] which results in decreased expression of SVEP1 mRNA (PMID 39836092)
- [sodium arsenite results in increased abundance of Arsenic] which results in decreased expression of SYNC mRNA (PMID 39836092)
- [[sodium arsenite results in increased abundance of Arsenic] co-treated with [manganese chloride results in increased abundance of Manganese]] results in decreased expression of SYNE2 mRNA (PMID 39836092)
- [sodium arsenite results in increased abundance of Arsenic] which results in decreased expression of SYNE2 mRNA (PMID 39836092)
- [sodium arsenite results in increased abundance of Arsenic] which results in decreased expression of SYNGR1 mRNA (PMID 39836092)
- [sodium arsenite results in increased abundance of Arsenic] which results in increased expression of SYNJ1 mRNA (PMID 39836092)
- [[sodium arsenite results in increased abundance of Arsenic] co-treated with [manganese chloride results in increased abundance of Manganese]] results in decreased expression of SYNPO mRNA (PMID 39836092)
- [sodium arsenite results in increased abundance of Arsenic] which results in decreased expression of SYNPO mRNA (PMID 39836092)
- [sodium arsenite co-treated with Tretinoin] results in increased expression of SYPL1 protein (PMID 39571964)
- [[sodium arsenite results in increased abundance of Arsenic] co-treated with [manganese chloride results in increased abundance of Manganese]] results in increased expression of SYPL1 mRNA (PMID 39836092)
- [sodium arsenite results in increased abundance of Arsenic] which results in increased expression of SYPL1 mRNA (PMID 39836092)
- [sodium arsenite results in increased abundance of Arsenic] which results in increased expression of SYT11 mRNA (PMID 39836092)
- [[sodium arsenite results in increased abundance of Arsenic] co-treated with [manganese chloride results in increased abundance of Manganese]] results in increased expression of SYT14 mRNA (PMID 39836092)
- [sodium arsenite results in increased abundance of Arsenic] which results in increased expression of SYT14 mRNA (PMID 39836092)
- [sodium arsenite co-treated with Tretinoin] results in decreased expression of SYT4 protein (PMID 39571964)
- [sodium arsenite results in increased abundance of Arsenic] which results in decreased expression of SYTL2 mRNA (PMID 39836092)
- [[sodium arsenite results in increased abundance of Arsenic] co-treated with [manganese chloride results in increased abundance of Manganese]] results in decreased expression of TADA3 mRNA (PMID 39836092)
- [sodium arsenite results in increased abundance of Arsenic] which results in decreased expression of TADA3 mRNA (PMID 39836092)
- [[sodium arsenite results in increased abundance of Arsenic] co-treated with [manganese chloride results in increased abundance of Manganese]] results in increased expression of TAF10 mRNA (PMID 39836092)
- [[sodium arsenite results in increased abundance of Arsenic] co-treated with [manganese chloride results in increased abundance of Manganese]] results in increased expression of TAF13 mRNA (PMID 39836092)
- [sodium arsenite results in increased abundance of Arsenic] which results in increased expression of TAF13 mRNA (PMID 39836092)
- [[sodium arsenite results in increased abundance of Arsenic] co-treated with [manganese chloride results in increased abundance of Manganese]] results in decreased expression of TAF15 mRNA (PMID 39836092)
- [sodium arsenite results in increased abundance of Arsenic] which results in increased expression of TAF1A mRNA (PMID 39836092)
- [sodium arsenite results in increased abundance of Arsenic] which results in decreased expression of TAF1B mRNA (PMID 39836092)
- [[sodium arsenite results in increased abundance of Arsenic] co-treated with [manganese chloride results in increased abundance of Manganese]] results in increased expression of TAF1C mRNA (PMID 39836092)
- [[sodium arsenite results in increased abundance of Arsenic] co-treated with [manganese chloride results in increased abundance of Manganese]] results in increased expression of TAF2 mRNA (PMID 39836092)
- [sodium arsenite results in increased abundance of Arsenic] which results in increased expression of TAF2 mRNA (PMID 39836092)
- [sodium arsenite results in increased abundance of Arsenic] which results in decreased expression of TAF7 mRNA (PMID 39836092)
- [sodium arsenite co-treated with Tretinoin] results in increased expression of TAGLN protein (PMID 39571964)
- [[sodium arsenite results in increased abundance of Arsenic] co-treated with [manganese chloride results in increased abundance of Manganese]] results in increased expression of TAGLN mRNA (PMID 39836092)
- [sodium arsenite results in increased abundance of Arsenic] which results in increased expression of TAGLN mRNA (PMID 39836092)
- [[sodium arsenite results in increased abundance of Arsenic] co-treated with [manganese chloride results in increased abundance of Manganese]] results in increased expression of TALDO1 mRNA (PMID 39836092)
- [sodium arsenite results in increased abundance of Arsenic] which results in increased expression of TALDO1 mRNA (PMID 39836092)
- [sodium arsenite results in increased abundance of Arsenic] which results in decreased expression of TANC2 mRNA (PMID 39836092)
- [sodium arsenite results in increased abundance of Arsenic] which results in increased expression of TANGO2 mRNA (PMID 39836092)
- [[sodium arsenite results in increased abundance of Arsenic] co-treated with [manganese chloride results in increased abundance of Manganese]] results in increased expression of TAOK3 mRNA (PMID 39836092)
- [sodium arsenite results in increased abundance of Arsenic] which results in increased expression of TAP2 mRNA (PMID 39836092)
- [sodium arsenite results in increased abundance of Arsenic] which results in decreased expression of TARBP1 mRNA (PMID 39836092)
- [Doxycycline analog results in decreased expression of TARDBP protein] inhibits the reaction [sodium arsenite affects the localization of TARDBP protein] (PMID 24019256)
- sodium arsenite results in decreased expression of and results in increased cleavage of TARDBP protein (PMID 39536963)
- [[sodium arsenite results in increased abundance of Arsenic] co-treated with [manganese chloride results in increased abundance of Manganese]] results in decreased expression of TASOR mRNA (PMID 39836092)
- [sodium arsenite results in increased abundance of Arsenic] which results in decreased expression of TASOR mRNA (PMID 39836092)
- [sodium arsenite results in increased abundance of Arsenic] which results in decreased expression of TASP1 mRNA (PMID 39836092)
- [[sodium arsenite results in increased abundance of Arsenic] co-treated with [manganese chloride results in increased abundance of Manganese]] results in increased expression of TATDN3 mRNA (PMID 39836092)
- [sodium arsenite results in increased abundance of Arsenic] which results in increased expression of TAX1BP1 mRNA (PMID 39836092)
- [[sodium arsenite results in increased abundance of Arsenic] co-treated with [manganese chloride results in increased abundance of Manganese]] results in decreased expression of TBC1D12 mRNA (PMID 39836092)
- [sodium arsenite results in increased abundance of Arsenic] which results in decreased expression of TBC1D12 mRNA (PMID 39836092)
- [[sodium arsenite results in increased abundance of Arsenic] co-treated with [manganese chloride results in increased abundance of Manganese]] results in increased expression of TBC1D14 mRNA (PMID 39836092)
- [sodium arsenite results in increased abundance of Arsenic] which results in increased expression of TBC1D15 mRNA (PMID 39836092)
- [[sodium arsenite results in increased abundance of Arsenic] co-treated with [manganese chloride results in increased abundance of Manganese]] results in decreased expression of TBC1D19 mRNA (PMID 39836092)
- [[sodium arsenite results in increased abundance of Arsenic] co-treated with [manganese chloride results in increased abundance of Manganese]] results in decreased expression of TBC1D2 mRNA (PMID 39836092)
- [sodium arsenite results in increased abundance of Arsenic] which results in decreased expression of TBC1D2 mRNA (PMID 39836092)
- [[sodium arsenite results in increased abundance of Arsenic] co-treated with [manganese chloride results in increased abundance of Manganese]] results in increased expression of TBC1D23 mRNA (PMID 39836092)
- [[sodium arsenite results in increased abundance of Arsenic] co-treated with [manganese chloride results in increased abundance of Manganese]] results in increased expression of TBC1D24 mRNA (PMID 39836092)
- [sodium arsenite results in increased abundance of Arsenic] which results in increased expression of TBC1D24 mRNA (PMID 39836092)
- [sodium arsenite results in increased abundance of Arsenic] which results in increased expression of TBC1D25 mRNA (PMID 39836092)
- [sodium arsenite results in increased abundance of Arsenic] which results in decreased expression of TBC1D2B mRNA (PMID 39836092)
- [sodium arsenite results in increased abundance of Arsenic] which results in decreased expression of TBC1D3 mRNA (PMID 39836092)
